Relations of Homo sapiens LINC00397 in Comparative Toxicogenomics Database, through Pathway Commons

LINC00397 is affected by bisphenol A [PMID 31715268]; propofol [PMID 35238236].